Pathway figure: Polarization of immune cells in the tumour environment by TGFB
Paper: The polarization of immune cells in the tumour environment by TGFβ. Richard A. Flavell, et al. Nat Rev Immunol. ;10(8):10.1038/nri2808. PMC3885992, Figure 5
Possible Homo sapiens genes, matched automatically to the figure's text: SMAD2, SMAD3, SMAD4, SMAD7

Caption: The transforming growth factor-β (TGFβ)-dependent signalling pathway depends on Type I and Type II serine-threonine kinase receptors and transcription factors known as SMADs. The dimeric bioactive ligand binds to a Type II receptor, which in turn phosphorylates and activates a Type I receptor. Once the Type I receptor is activated, it phosphorylates the receptor SMADs (R-SMADs: SMAD2 and SMAD3), which promotes their interaction with the common mediator SMAD (SMAD4) and translocation to the nucleus. The inhibitory SMAD7 negatively regulates TGFβ signalling by competing with R-SMADs for interaction with the Type I receptor or SMAD4. Current TGFβ signalling inhibitors (listed in ans shown in scheme) include ligand, receptor and SMAD antagonists. However, additional SMAD-independent pathways have been reported to be induced in response to TGFβ, including the activation of MAPK, Rho-like GTPase and phosphatidylinositol 3-Kinase (PI3K) signalling pathways; a complete understanding of these alternative pathways could potentially offer additional downstream molecules that could be targeted in future therapeutic approaches. (Figure adapted from )
